MNXR205666: reaction in the MetaNetX namespace

Reaction: GDP (MNXM1103285) + (GlcNAc)2 (Man)3 (PP-Dol)1 (MNXM1563762) = alpha-D-Mannosyl-beta-D-mannosyl-diacetylchitobiosyldiphosphodolichol (MNXM1103827) + GDP-alpha-D-mannose (MNXM1104188)
Not balanced or not checked.
Compounds:
- GDP (MNXM1103285; chebi:58189), C10H12N5O11P2, charge -3, SMILES NC1=NC2=C(N=CN2[C@@H]2O[C@H](COP(=O)([O-])OP(=O)([O-])[O-])[C@@H](O)[C@H]2O)C(=O)N1
- (GlcNAc)2 (Man)3 (PP-Dol)1 (MNXM1563762; vmhM:M01865), C25H39N5O29P5*3, charge 0, SMILES [*][C@@H]1O[C@H](COP(=O)(O)O[C@H]2[C@@H](O)[C@H]([*])O[C@@H]2COP(=O)(O)O[C@H]2[C@@H](O)[C@H]([*])O[C@@H]2COP(=O)(O)OP(=O)(O)OP(=O)(O)OC[C@H]2O[C@@H](N3C=NC4=C3N=C(N)NC4=O)[C@H](O)[C@@H]2O)[C@@H](O)[C@H]1O
- alpha-D-Mannosyl-beta-D-mannosyl-diacetylchitobiosyldiphosphodolichol (MNXM1103827; hmdb:HMDB0062446), C53H92N2O27P2, charge 0, SMILES CC(C)=CCC/C(C)=C/CC/C(C)=C/CC/C(C)=C\CCC(C)CCOP(=O)(O)OP(=O)(O)O[C@H]1O[C@H](CO)[C@@H](O[C@@H]2O[C@H](CO)[C@@H](O[C@@H]3O[C@H](CO)[C@@H](O)[C@H](O[C@H]4O[C@H](CO)[C@@H](O)[C@H](O)[C@@H]4O)[C@@H]3O)[C@H](O)[C@H]2N=C(C)O)[C@H](O)[C@H]1N=C(C)O
- GDP-alpha-D-mannose (MNXM1104188; chebi:57527), C16H23N5O16P2, charge -2, SMILES NC1=NC2=C(N=CN2[C@@H]2O[C@H](COP(=O)([O-])OP(=O)([O-])O[C@H]3O[C@H](CO)[C@@H](O)[C@H](O)[C@@H]3O)[C@@H](O)[C@H]2O)C(=O)N1

The same reaction in each source database:
- VMH HMR_7268: GDP-alpha-D-mannose(2-) + alpha-D-mannosyl-beta-D-mannosyl-diacylchitobiosyldiphosphodolichol, human liver homolog => GDP + (GlcNAc)2 (Man)3 (PP-Dol)1
